# References for The Bacterial/Archaeal Nanocompartment Encapsulin Shell Protein6 (BANC-SP5) Family (TC 1.S.10)

Lien, K.A., K. Dinshaw, R.J. Nichols, C. Cassidy-Amstutz, M. Knight, R. Singh, L.D. Eltis, D.F. Savage, and S.A. Stanley. (2021). A nanocompartment system contributes to defense against oxidative stress in. Elife 10:.